Text mining of the figure suggests these Homo sapiens genes: MIR1306, MIR134, MIR221, IMPA1

Caption: Integrative analysis of the nutri(epi)genomic data in response to flavanol metabolites related to transendothelial migration pathway. The pathway map (KEGG ID: HSA04670) is obtained from Kyoto Encyclopedia of Genes and Genomes (KEGG) database,, http://www.kegg.jp/kegg/kegg1.html.
Paper: A systems biology network analysis of nutri(epi)genomic changes in endothelial cells exposed to epicatechin metabolites. Dragan Milenkovic, et al. Sci Rep. 2018;8:15487. PMC6195584, F8
Pathway figure: Integrative analysis of the nutri(epi)genomic data in response to flavanol metabolites related to transendothelial migration pathway
